Relations of Homo sapiens CLC in HumanCyc, through Pathway Commons
These relations were computed from reaction records, so a cited paper may support only one of the underlying steps.

CLC catalyses a step that follows the step catalysed by LCAT; OC90; PLA2G10; PLA2G12A; PLA2G1B [PMID 6352085]; PLA2G2A [PMID 9272153, 9417066, 9430701]; PLA2G2D; PLA2G2E; PLA2G2F; PLA2G3; PLA2G4A [PMID 2002059]; PLA2G4B; PLA2G4C; PLA2G4D; PLA2G4E; PLA2G4F; PLA2G5; PLA2G6; PLAAT3 [PMID 22825852]; PLB1; PNPLA8.
CLC controls consumption of 1-O-acyl-sn-glycero-3-phosphocholine(1+).
CLC controls production of carboxylic acid anion; choline alfoscerate [PMID 9430701].